Reaction: H2O + L-Arginine <-> NH3 + L-Citrulline (SABIO-RK)

Mycoplasma arginini: arginine deiminase (EC 3.5.3.6).
  - L-Arginine + H2O => L-Citrulline + NH3; pH 6.5, 37 °C; concentration(L-Arginine) 0.01 M, Km(L-Arginine) 0.0003 M
Mycoplasma arginini: arginine deiminase (EC 3.5.3.6), arcA (P23793). Source: Characterization of mycoplasma arginine deiminase expressed in E. coli and its inhibitory regulation of nitric oxide synthesis (PMID 11911465).
  - H2O + L-Arginine => NH3 + L-Citrulline; rate law Michaelis-Menten; recombinant; pH 6.5, 37 °C; Km(L-Arginine) 0.00037 ± 5e-05 M, concentration(L-Arginine) 1e-05 to 0.01 M
Mycoplasma arthritidis: arginine deiminase (EC 3.5.3.6). Source: The generation of energy by the arginine dihydrolase pathway in Mycoplasma hominis 07 (PMID 5911610).
  - L-Arginine + H2O => L-Citrulline + NH3; pH 6.5, 37 °C; Km(L-Arginine) 0.0001 to 0.0004 M
Mycoplasma arthritidis: arginine deiminase (EC 3.5.3.6). Source: Arginine deiminase from Mycoplasma arthritidis. Properties of the enzyme from log phase cultures (PMID 681335).
  - L-Arginine + H2O => NH3 + L-Citrulline; pH 7.2, 25 °C; Vmax 0.00034 mol s^-1 g^-1, Km(L-Arginine) 4e-06 M
  - H2O + L-Arginine => L-Citrulline + NH3; pH 7.2, 37 °C; Vmax 0.0007133 mol s^-1 g^-1, Km(L-Arginine) 2.8e-05 M
  - L-Arginine + H2O => NH3 + L-Citrulline; Vmax 0.0004333 mol s^-1 g^-1
  - L-Arginine + H2O => NH3 + L-Citrulline; Vmax 0.0003333 mol s^-1 g^-1
  - L-Arginine + H2O => L-Citrulline + NH3; Vmax 0.0009167 mol s^-1 g^-1
Mycoplasma arthritidis: arginine deiminase (EC 3.5.3.6), arcA (Q9RND4). Source: Arginine deiminase from Mycoplasma arthritidis. Structure-activity relationships among substrates and competitive inhibitors (PMID 681336).
  - L-Arginine + H2O => NH3 + L-Citrulline; rate law Michaelis-Menten; pH 7.2, 25 °C; concentration(unknown compound) 0.00031 to 0.00186 mg/ml, kcat 29 s^-1, concentration(L-Arginine) 4e-06 to 0.0008 M, kcat/Km(L-Arginine) 7.4e+07 M^-1 s^-1, Km(L-Arginine) 4e-06 M
  - H2O + L-Arginine => L-Citrulline + NH3; inhibited by Guanidine; rate law Competitive inhibition; pH 7.2, 25 °C; Ki(Guanidine) 0.02 M
  - L-Arginine + H2O => NH3 + L-Citrulline; inhibited by L-alpha-Aminobutyrate; rate law Competitive inhibition; pH 7.2, 25 °C; Ki(L-alpha-Aminobutyrate) 0.012 M
  - L-Arginine + H2O => NH3 + L-Citrulline; inhibited by Lysine; rate law Competitive inhibition; pH 7.2, 25 °C; Ki(Lysine) 0.015 M
  - L-Arginine + H2O => NH3 + L-Citrulline; inhibited by Agmatine; rate law Competitive inhibition; pH 7.2, 25 °C; Ki(Agmatine) 0.01 M
  - L-Arginine + H2O => NH3 + L-Citrulline; inhibited by Methylguanidine; rate law Competitive inhibition; pH 7.2, 25 °C; Ki(Methylguanidine) 0.0075 M
  - L-Arginine + H2O => NH3 + L-Citrulline; inhibited by Ethylguanidine; rate law Competitive inhibition; pH 7.2, 25 °C; Ki(Ethylguanidine) 0.0122 M
  - H2O + L-Arginine => L-Citrulline + NH3; inhibited by Arcaine; rate law Competitive inhibition; pH 7.2, 25 °C; Ki(Arcaine) 0.033 M
  - L-Arginine + H2O => NH3 + L-Citrulline; inhibited by Nitroguanidine; rate law Competitive inhibition; pH 7.2, 25 °C; Ki(Nitroguanidine) 0.017 M
  - L-Arginine + H2O => L-Citrulline + NH3; inhibited by Aminoguanidine; rate law Competitive inhibition; pH 7.2, 25 °C; Ki(Aminoguanidine) 0.023 M
  - H2O + L-Arginine => NH3 + L-Citrulline; inhibited by Formylguanidine; rate law Competitive inhibition; pH 7.2, 25 °C; Ki(Formylguanidine) 0.028 M
  - L-Arginine + H2O => NH3 + L-Citrulline; inhibited by O-Methyl-isourea; rate law Competitive inhibition; pH 7.2, 25 °C; Ki(O-Methyl-isourea) 0.0032 M
  - L-Arginine + H2O => L-Citrulline + NH3; inhibited by 1,1-Dimethylguanidine; rate law Competitive inhibition; pH 7.2, 25 °C; Ki(1,1-Dimethylguanidine) 0.04 M
  - L-Arginine + H2O => L-Citrulline + NH3; inhibited by 1,2-Dimethylguanidine; rate law Competitive inhibition; pH 7.2, 25 °C; Ki(1,2-Dimethylguanidine) 0.033 M
  - L-Arginine + H2O => NH3 + L-Citrulline; inhibited by 1,1,2,2-Tetramethylguanidine; rate law Competitive inhibition; pH 7.2, 25 °C; Ki(1,1,2,2-Tetramethylguanidine) 0.037 M
  - H2O + L-Arginine => NH3 + L-Citrulline; inhibited by Homoarginine; rate law Competitive inhibition; pH 7.2, 25 °C; Ki(Homoarginine) 0.0047 M
Mycoplasma hominis: arginine deiminase (EC 3.5.3.6), arcA (P41141). Source: Biochemical characterization of the arginine degrading enzymes arginase and arginine deiminase and their effect on nitric oxide production (PMID 12118186).
  - L-Arginine + H2O => NH3 + L-Citrulline; rate law Michaelis-Menten; recombinant; pH 7.2, 37 °C; concentration(L-Arginine) 8e-06 to 5e-05 M, Km(L-Arginine) 3e-05 ± 7e-06 M, specific enz. activity 8.334e-05 katal l^-1, Vmax 0.0005 ± 8.333e-05 mol s^-1 g^-1
Porphyromonas gingivalis: protein-arginine deiminase (EC 3.5.3.15), PG_1424 (Q9RQJ2). Source: Purification, characterization, and sequence analysis of a potential virulence factor from Porphyromonas gingivalis, peptidylarginine deiminase (PMID 10377098).
  - H2O + L-Arginine => L-Citrulline + NH3; cofactor Riboflavin-5-phosphate, FAD; pH 8, 37 °C; concentration(Riboflavin-5-phosphate) 2.5e-05 M, concentration(FAD) 2.5e-05 M, Vmax 4.333e-07 mol s^-1 g^-1, Vmax/Km(L-Arginine) 0.003 l g^-1 s^-1, Km(L-Arginine) 0.000141 M
Pseudomonas aeruginosa: arginine deiminase (EC 3.5.3.6), arcA (P13981). Source: Kinetic analysis of Pseudomonas aeruginosa arginine deiminase mutants and alternate substrates provides insight into structural determinants of function (PMID 16430212).
  - H2O + L-Arginine => L-Citrulline + NH3; rate law Michaelis-Menten; recombinant; pH 5.6, 25 °C; kcat/Km(L-Arginine) 4.5e+04 M^-1 s^-1, Km(L-Arginine) 0.00014 ± 1e-05 M, concentration(unknown compound) 1e-07 M, kcat 6.3 ± 0.1 s^-1, concentration(L-Arginine) 7e-05 to 0.0014 M
  - L-Arginine + H2O => L-Citrulline + NH3; kcat 0.0021 ± 0.0002 s^-1, concentration(L-Arginine) 0.0005 to 0.11 M, Km(L-Arginine) 0.0011 ± 0.0003 M, kcat/Km(L-Arginine) 1.9 M^-1 s^-1, concentration(Enzyme) 1e-05 M
  - H2O + L-Arginine => L-Citrulline + NH3; kcat 0.0037 ± 0.0002 s^-1, Km(L-Arginine) 0.0042 ± 0.0005 M, kcat/Km(L-Arginine) 0.9 M^-1 s^-1, concentration(L-Arginine) 0.0021 to 0.42 M, concentration(Enzyme) 1e-05 M
  - L-Arginine + H2O => NH3 + L-Citrulline; Km(L-Arginine) 0.015 ± 0.003 M, kcat/Km(L-Arginine) 5.9 M^-1 s^-1, concentration(L-Arginine) 0.0075 to 0.15 M, kcat 0.089 ± 0.012 s^-1, concentration(Enzyme) 1e-05 M
  - H2O + L-Arginine => L-Citrulline + NH3; Km(L-Arginine) 0.0048 ± 0.0006 M, kcat 0.0084 ± 0.0005 s^-1, concentration(Enzyme) 1e-05 M, kcat/Km(L-Arginine) 1.8 M^-1 s^-1, concentration(L-Arginine) 0.0024 to 0.48 M
  - H2O + L-Arginine => L-Citrulline + NH3; concentration(L-Arginine) 0.0013 to 0.26 M, kcat/Km(L-Arginine) 0.3 M^-1 s^-1, concentration(Enzyme) 1e-05 M, Km(L-Arginine) 0.0026 ± 0.0001 M, kcat 0.00089 ± 2e-05 s^-1
  - L-Arginine + H2O => L-Citrulline + NH3; concentration(Enzyme) 1e-05 M, kcat/Km(L-Arginine) 0.2 M^-1 s^-1, kcat 0.009 ± 0.001 s^-1, Km(L-Arginine) 0.038 ± 0.008 M, concentration(L-Arginine) 0.018 to 0.38 M
  - H2O + L-Arginine => NH3 + L-Citrulline; concentration(Enzyme) 1e-05 M, kcat/Km(L-Arginine) 0.3 M^-1 s^-1, Km(L-Arginine) 0.0069 ± 0.0002 M, kcat 0.00201 ± 2e-05 s^-1, concentration(L-Arginine) 0.0035 to 0.69 M
  - H2O + L-Arginine => NH3 + L-Citrulline; kcat 0.021 ± 0.001 s^-1, kcat/Km(L-Arginine) 8 M^-1 s^-1, concentration(L-Arginine) 0.0014 to 0.27 M, concentration(Enzyme) 1e-05 M, Km(L-Arginine) 0.0027 ± 0.0002 M
  - H2O + L-Arginine => NH3 + L-Citrulline; kcat/Km(L-Arginine) 0.8 M^-1 s^-1, concentration(L-Arginine) 0.0044 to 0.87 M, kcat 0.0072 ± 0.0002 s^-1, Km(L-Arginine) 0.0087 M, concentration(Enzyme) 1e-05 M
  - H2O + L-Arginine => NH3 + L-Citrulline; kcat 0.00036 ± 2e-05 s^-1, concentration(Enzyme) 1e-05 M
Pseudomonas aeruginosa: arginine deiminase (EC 3.5.3.6), arcA (P13981). Source: Sequence analysis and expression of the arginine-deiminase and carbamate-kinase genes of pseudomonas aeruginosa (PMID 2537202).
  - H2O + L-Arginine => L-Citrulline + NH3; pH 5.6; Km(L-Arginine) 0.00047 M
  - H2O + L-Arginine => L-Citrulline + NH3; pH 5.8; Km(L-Arginine) 0.00047 M
  - H2O + L-Arginine => L-Citrulline + NH3; pH 5.8; Km(L-Arginine) 4e-05 M
  - H2O + L-Arginine => NH3 + L-Citrulline; inhibited by Zn2+; rate law Inhibition; pH 5.8; Ki(Zn2+) 0.0001 M, concentration(L-Arginine) 0.025 M
Trichomonas vaginalis: arginine deiminase (EC 3.5.3.6). Source: The pathway of arginine catabolism in the parasitic flagellate Trichomonas vaginalis (PMID 6312311).
  - H2O + L-Arginine => L-Citrulline + NH3; pH 6, 37 °C; concentration(L-Arginine) 0 to 0.0011 M, Km(L-Arginine) 0.000103 M, Vmax 1.733e-08 mol s^-1 g^-1